Naltrexone
Mus musculus, Comparative Toxicogenomics Database, MeSH D009271

Naltrexone results in increased expression of mRNA:
- Egr1 (PMID 18427989)

Naltrexone results in increased expression of:
- Ogfr (PMID 21685240)

Interactions in context:
- Naltrexone promotes the reaction [Ethanol results in increased expression of EGR1 mRNA] (PMID 18427989)
- [Cannabidiol co-treated with Naltrexone] results in decreased expression of HTR1A mRNA (PMID 29859012)
- [Cannabidiol co-treated with Naltrexone] results in decreased expression of OPRM1 mRNA (PMID 29859012)
- Naltrexone inhibits the reaction [Enkephalin, Leucine-2-Alanine inhibits the reaction [Methamphetamine results in decreased expression of SLC6A3 protein]] (PMID 9765353)
- [Cannabidiol co-treated with Naltrexone] results in decreased expression of TH mRNA (PMID 29859012)

Effects on cell and tissue processes:
- [Cannabidiol co-treated with Naltrexone] results in decreased behavioral response to ethanol (PMID 29859012)
- N-(2-(4-(2-methoxyphenyl)-1-piperazinyl)ethyl)-N-(2-pyridinyl)cyclohexanecarboxamide inhibits the reaction [[Cannabidiol co-treated with Naltrexone] results in decreased behavioral response to ethanol] (PMID 29859012)
- Naltrexone results in increased cell population proliferation, in Cell Line, Tumor (PMID 2243594)
- Naltrexone results in increased mitotic cell cycle, in Cell Line, Tumor (PMID 2243594)
- Naltrexone inhibits the reaction [Morphine affects neuron differentiation], in Embryonic Stem Cells (PMID 26877219)
- Naltrexone inhibits the reaction [Lipopolysaccharides results in increased neutrophil extravasation], in Liver (PMID 15917999)
